Pathway figure: Integration of cell wall remodeling and the heat response network
Paper: Pectin Methylesterases: Cell Wall Remodeling Proteins Are Required for Plant Response to Heat Stress. Hui-Chen Wu, et al. Front Plant Sci. 2018;9:1612. PMC6232315, F1

Caption: Integration of cell wall remodeling and the heat response network. Plant perception of heat involves several pathways in different compartments. The cell wall is the first protective barrier in plants that is exposed to heat. Heat stress (HS)-triggered pectin methylesterases (PME) activity, accompanied by Ca2+ mobilization from apoplastic sources, is involved in cell wall remodeling and is crucial for plant thermotolerance. During recovery time after HS, PME performs linear demethylesterification on highly esterified pectin residues and interacts with Ca2+ to form a pectate gel lawn, which causes cell-wall stiffening. During non-lethal HS, acidic PME acts randomly on pectin and promotes the action of endo-polygalacturonases (PG) to contribute to cell-wall loosening and the release of Ca2+ through Ca2+-permeable channels (green oval) in the plasma membrane, thus causing a transient increase in [Ca2+]cyt oscillation. This is followed by induction of a Ca2+/calmodulin (CaM)-dependent pathway to activate the master HS regulator HsfA1s, which directly triggers HS-responsive transcription factors, including HsfA2, HsfA7s, HsfBs, and dehydration-responsive element-binding protein 2A for downstream HsfA3 and HSP gene expression involved in the acquisition of thermotolerance. Histone modification and several epigenetic regulators, including small RNAs and transposons, are involved in the HSR and HS memory. MicroRNA156 targets the SQUAMOSA promoter-binding protein-like gene family, which downregulates HS-inducible genes and therefore maintains the expression of HsfA2 and HSP genes during recovery from HS for long-term adaptation to HS. The retrotransposon ONSEN, as a target of HsfA1s and HsfA2, can be modulated by siRNAs for the regulation of HS memory. Through heat-intolerant 4 (HIT4), HS can relax the silencing of transposons, whereas they can be silenced by deficient in DNA methylation 1 (DDM1) and Morpheus’ molecule 1 (MOM1). However, the HS-induced cell wall-related transcript profile needs to be further explored with regard to the maintenance and modification of cell wall integrity.
